DNA mismatch repair protein MSH5
KEGG ortholog K08741
Symbol: MSH5

## Diseases
  Premature ovarian failure (H00627)
  Spermatogenic failure (H01282)

## Functional classification
  KEGG Orthology (KO) > Brite Hierarchies > Protein families: genetic information processing > Chromosome and associated proteins
  Chromosome and associated proteins > Eukaryotic type > Meiosis-specific proteins > Others

## Genes in model organisms
  Homo sapiens (human): MSH5
  Mus musculus (house mouse): Msh5
  Caenorhabditis elegans (nematode): msh-5
  Saccharomyces cerevisiae (budding yeast): MSH5
  Arabidopsis thaliana (thale cress): MSH5
  Rattus norvegicus (rat): Msh5
  Danio rerio (zebrafish): msh5
  Oryza sativa japonica (Japanese rice): MSH5

## References
  Kelly KO et al. Caenorhabditis elegans msh-5 is required for both normal and radiation-induced meiotic crossing over but not for completion of meiosis. Genetics 156:617-30 (2000)
